Automatic matches of the figure's words to Homo sapiens gene names (unchecked): AN

Caption: The anthocyanin biosynthetic pathway and expression levels of structural and positive regulatory genes in B. oleracea. The pathway can be divided into two sections: the phenylpropanoid and the flavonoid pathways. Two types of genes are involved in the flavonoid pathway: early biosynthetic genes (EBGS) and late biosynthetic genes (LBGs). Red type indicates biosynthetic enzymes. The ellipses “M”, “B”, and “W” represent the MYB, bHLH, and WD40 proteins involved in the positive regulation of anthocyanin synthesis. The expression levels of coding genes is indicated by blue and red shading, which represents low to high expression levels, respectively. The color scale corresponds with the mean-centered log2-transformed FPKM values, which are identical to those in Fig. 4
Paper: Identification and differential expression analysis of anthocyanin biosynthetic genes in leaf color variants of ornamental kale. Ning Guo, et al. BMC Genomics. 2019;20:564. PMC6615239, F4
Pathway figure: The anthocyanin biosynthetic pathway and expression levels of structural and positive regulatory genes in B
